Fzd1 (MGI:MGI:1196625)
GO-CAM causal activity model. Organism: Mus musculus.

Annotated activities:
- Fzd1 has Wnt-protein binding; input Wnt7b [PMID 15923619]
- Fzd1 acts causally upstream of or within cell-cell signaling (occurs in stomach epithelium) [PMID 15809042]
- Fzd1 acts causally upstream of or within Wnt signaling pathway, planar cell polarity pathway (part of neural tube closure; occurs in neural tube) [PMID 20940229]
- Fzd1 acts causally upstream of or within negative regulation of DNA-templated transcription [PMID 16936075]
- Fzd1 acts causally upstream of or within outflow tract morphogenesis [PMID 20940229]
- Fzd1 acts causally upstream of or within canonical Wnt signaling pathway [PMID 15143170, PMID 15923619]
- Fzd1 acts causally upstream of or within positive regulation of protein phosphorylation [PMID 15143170]
- Fzd1 acts causally upstream of or within negative regulation of canonical Wnt signaling pathway [PMID 14627707]
- Fzd1 acts causally upstream of or within cell-cell signaling (occurs in stomach mesenchyme) [PMID 15809042]
- Fzd1 acts causally upstream of or within muscular septum morphogenesis [PMID 20940229]
- Fzd1 acts causally upstream of or within membranous septum morphogenesis [PMID 20940229]
- Fzd1 acts causally upstream of or within hard palate development (results in development of hard palate) [PMID 20940229]
- Fzd1 acts causally upstream of or within negative regulation of BMP signaling pathway [PMID 14627707]
- Fzd1 acts causally upstream of or within epithelial cell differentiation (occurs in stomach epithelium; results in acquisition of features of gut endothelial cell) [PMID 15809042]
- Fzd1 acts causally upstream of or within ventricular septum morphogenesis [PMID 20940229]